fatty acid β-oxidation III (unsaturated, odd number)

Organism: Arabidopsis thaliana
Source: AraCyc 15.0

Steps:
1. a (3Z)-alk-3-enoyl-CoA => a trans-2-enoyl-CoA (EC 5.3.3.8; ENOYL-COA-DELTA-ISOM-RXN)
   no enzyme is linked to this step in the database

Identifier: PWY-5137
Pathway class: Fatty Acid Degradation
Evidence: author statement
References: PMID 11755682, 2013292

Summary:
In plants, degradation of fatty acids having cis-double bonds on odd-numbered carbons a cis-3-enoyl-CoA is generated by the core beta-oxidation pathway (fatty acid β-oxidation II (peroxisome)). Cis-3-enoyl-CoA must first be converted to trans-2-enoyl-CoA which can then return to the core beta-oxidation pathway for complete degradation [PMID 11755682]. The conversion is catalyzed by delta3, delta2-enoyl-CoA isomerase, an activity of the multifunction protein (MFP, see the experimentally characterized MFPs in the corresponding MetaCyc pathway). A monofunctional protein having delta-3, delta2-enoyl-CoA isomerase activity has also been isolated from cucumber peroxisome[PMID 2013292].
